Pathway figure: Therapeutic innovations in triple negative breast cancer: integrating molecular targeting and monoclonal antibody strategies
Paper: Therapeutic innovations in triple negative breast cancer: integrating molecular targeting and monoclonal antibody strategies. Prince Ahad Mir, et al. Front Oncol. 2025;15(NA). PMC12504885, F11
Candidate Homo sapiens genes, from OCR of the figure and alias matching: GRB2, PTEN, MTOR

Caption: Signaling pathway are regulated by scatter factor (HGF) binding to MET resulting in activation of various pathways (186)
